Relations of Homo sapiens LINC00595 in Comparative Toxicogenomics Database, through Pathway Commons

LINC00595 is affected by Lactic Acid [PMID 30851411]; bisphenol A [PMID 31601247]; fulvestrant [PMID 31601247].